Candidate Homo sapiens genes, from OCR of the figure and alias matching: H6PD

Caption: The metabolic network was reconstructed by KEGG Automatic Annotation Server (KAAS) method. Enzymes identified in Natrinema sp. J7-2 are shown in a red font, and their gene numbers are given in parentheses. The semi-phosphorylative Entner-Doudoroff (ED) pathway is indicated with red arrows.
Paper: The Complete Genome Sequence of Natrinema sp. J7-2, a Haloarchaeon Capable of Growth on Synthetic Media without Amino Acid Supplements. Jie Feng, et al. PLoS One. 2012;7(7):e41621. PMC3402447, F2
Pathway figure: The Complete Genome Sequence of Natrinema sp. J7-2, a Haloarchaeon Capable of Growth on Synthetic Media without Amino Acid Supplements
